MNXR131384: reaction in the MetaNetX namespace

Reaction: Indolepropionic acyl-adenylate (MNXM167992) + H2O (WATER) = indole-3-propanoate (MNXM57347) + AMP (MNXM728294)
Not balanced or not checked.
Compounds:
- Indolepropionic acyl-adenylate (MNXM167992; sabiorkM:27796)
- H2O (WATER; mnx:WATER), H2O, charge 0, SMILES [H]O[H]
- indole-3-propanoate (MNXM57347; chebi:82916), C11H10NO2, charge -1, SMILES O=C([O-])CCC1=CNC2=C1C=CC=C2
- AMP (MNXM728294; chebi:456215), C10H12N5O7P, charge -2, SMILES NC1=NC=NC2=C1N=CN2[C@@H]1O[C@H](COP(=O)([O-])[O-])[C@@H](O)[C@H]1O
EC numbers: 3

The same reaction in each source database:
- SABIO-RK 12579: H2O + Indolepropionic acyl-adenylate = AMP + Indole-3-propionic acid
